hsa-miR-6889-5p
Homo sapiens, miRTarBase

Content: experimentally tested microRNA to target interactions; genes are those of the organism named

Weak evidence from HITS-CLIP, PMID 19536157 (1):
ADRA2B

Weak evidence from HITS-CLIP, PMID 23313552 (1):
ZBTB7A

Weak evidence from HITS-CLIP, PMID 23706177 (1):
- THBS1 (thrombospondin 1)

Weak evidence from HITS-CLIP, PMID 23824327 (4):
PLIN1, TBR1, WASF3, ZNF43

Weak evidence from HITS-CLIP, PMID 28735896 (1):
- REG3A (regenerating family member 3 alpha)

Weak evidence from PAR-CLIP, PMID 20371350 (3):
ZNF562, TAF8, CC2D1B

Weak evidence from PAR-CLIP, PMID 22012620 (2):
- CLIP1 (CAP-Gly domain containing linker protein 1)
- SIGLEC12 (sialic acid binding Ig like lectin 12)

Weak evidence from PAR-CLIP, PMID 23446348 (1):
- ZBTB47 (zinc finger and BTB domain containing 47)

Weak evidence from PAR-CLIP, PMID 23592263 (40):
NKX6-2, SLC47A1, CASZ1, EIF5AL1, PDZD4, GPRIN1, UNK, MKNK2, GLI4, MLLT1, EPN1, YIPF2, CALR, CTDNEP1, ZBTB7B, TULP1, PER1, EMID1, HAND2, HCFC1, ASB6, HIC1, SEMA3F, BARHL1, MNT,
RNF126, NLRP2, DDA1, GNAI2, INO80E, ARHGAP31, SLC11A2, HMX1, KDM6B, AGO2, CASKIN1, GDF5-AS1, SIPA1, NFIC, SHISA6

Weak evidence from PAR-CLIP, PMID 24398324 (2):
- RAB11FIP4 (RAB11 family interacting protein 4)
- CTC1 (CST telomere replication complex component 1)

Weak evidence from PAR-CLIP, PMID 26701625 (23):
- ARL8A (ARF like GTPase 8A)
- C1orf115 (chromosome 1 open reading frame 115)
- CHERP (calcium homeostasis endoplasmic reticulum protein)
- CLU (clusterin)
- DPM2 (dolichyl-phosphate mannosyltransferase subunit 2, regulatory)
- DUSP14 (dual specificity phosphatase 14)
- GPAT4 (glycerol-3-phosphate acyltransferase 4)
- HLA-C (major histocompatibility complex, class I, C)
- LTBP4 (latent transforming growth factor beta binding protein 4)
- MAFK (MAF bZIP transcription factor K)
- MAPK8IP3 (mitogen-activated protein kinase 8 interacting protein 3)
- MRPL44 (mitochondrial ribosomal protein L44)
- NECTIN1 (nectin cell adhesion molecule 1)
- SBF1 (SET binding factor 1)
- SBK1 (SH3 domain binding kinase 1)
- SEC16A (SEC16 homolog A, endoplasmic reticulum export factor)
- SLC7A5 (solute carrier family 7 member 5)
- SMARCD1 (SWI/SNF related BAF chromatin remodeling complex subunit D1)
- TNPO2 (transportin 2)
- ZCCHC3 (zinc finger CCHC-type containing 3)
- ZNF385A (zinc finger protein 385A)
- ZNF516 (zinc finger protein 516)
- ZNF787 (zinc finger protein 787)

Weak evidence from PAR-CLIP, PMID 27292025 (4):
- TMEM184B (transmembrane protein 184B)
- CARM1 (coactivator associated arginine methyltransferase 1)
- PABPC1L2A (poly(A) binding protein cytoplasmic 1 like 2A)
- PABPC1L2B (poly(A) binding protein cytoplasmic 1 like 2B)
